Gpd1l, glycerol-3-phosphate dehydrogenase 1-like (Rattus norvegicus)
============================================================

Lipid-related gene in the LIPID MAPS Proteome Database (LMP013501). Gene ID 363159. UniProt D3ZAP9.

Synonyms: RGD1560123;
Alternate names: glycerol-3-phosphate dehydrogenase 1-like protein;
Map Location: 8q32
EC Number: 1.1.1.8
Catalytic Activity: sn-glycerol 3-phosphate + NAD(+) = glycerone phosphate + NADH
Similarity: Belongs to the NAD-dependent glycerol-3-phosphate dehydrogenase family.
KEGG pathways: Glycerophospholipid metabolism
Reactome pathways: Fatty acid, triacylglycerol, and ketone body metabolism; Glycerophospholipid biosynthesis; Metabolism; Metabolism of lipids and lipoproteins; Phospholipid metabolism; Synthesis of PA; Triglyceride Biosynthesis
GO function: glycerol-3-phosphate dehydrogenase [NAD+] activity (IEA); NAD binding (IEA); sodium channel regulator activity (IEA)
GO process: carbohydrate metabolic process (IEA); glycerol-3-phosphate catabolic process (IEA); NADH metabolic process (IEA); negative regulation of peptidyl-serine phosphorylation (IEA); negative regulation of protein kinase C signaling (IEA); positive regulation of protein localization to cell surface (IEA); positive regulation of sodium ion transport (IEA); regulation of heart rate (IEA); regulation of sodium ion transmembrane transporter activity (IEA); regulation of ventricular cardiac muscle cell membrane depolarization (IEA); ventricular cardiac muscle cell action potential (IEA)
GO component: extracellular vesicular exosome (IEA); glycerol-3-phosphate dehydrogenase complex (IEA); plasma membrane (IEA)
Domains: 6-phosphogluconate dehydrogenase, C-terminal-like; Dehydrogenase, multihelical; Glycerol-3-phosphate dehydrogenase, NAD-dependent; Glycerol-3-phosphate dehydrogenase, NAD-dependent, C-terminal; Glycerol-3-phosphate dehydrogenase, NAD-dependent, N-terminal; Glycerol-3-phosphate dehydrogenase, NAD-dependent, eukaryotic; NAD(P)-binding domain